Gdap7 (MGI:MGI:1337996)
GO-CAM causal activity model. Organism: Mus musculus.

Annotated activities:
- Gdap7 acts causally upstream of or within response to retinoic acid [direct assay: PMID 10217254]